GDF9 (Homo sapiens): relations recorded in Comparative Toxicogenomics Database
Gene-to-gene relations here were derived automatically, often by joining two papers through a shared chemical. They need not mean that one gene acts on the other.

GDF9 catalyses a step that precedes the step catalysed by ABCC3 [PMID 22366471, 35066093]; FLG [PMID 22366471, 30245359]; FSHB [PMID 15781295, 18401014, 18635743, 21734263, 22366471, 23254195 and 3 more]; PAEP [PMID 17649829, 22366471].
GDF9 changes the state of ACYP1 [PMID 22366471, 27156127]; ADORA1 [PMID 19698761, 22366471]; AGR2 [PMID 20531310, 22366471]; AGT [PMID 19698761, 22366471]; AHR [PMID 15026081, 16489025, 16675542, 20436506, 20631324, 22071320 and 3 more]; AICDA [PMID 19139166, 22366471]; AKT1 [PMID 19435893, 22366471]; APP [PMID 12182891, 22366471]; AR [PMID 12676605, 14565775, 14751673, 15597887, 15994348, 22366471 and 6 more]; ARF6 [PMID 22366471, 27156127]; ARNT [PMID 16675542, 22071320, 22235307, 22366471, 24299737]; ATP4A [PMID 22366471, 27156127]; BECN1 [PMID 21034808, 22366471]; BID [PMID 12574206, 16413991, 19095654, 22366471, 31278978]; BLOC1S1 [PMID 22366471, 29389661, 32088792]; BRCA1 [PMID 16417649, 16489025, 20631324, 22366471]; BRD8 [PMID 22366471, 29389661, 32088792]; BTRC [PMID 22366471, 26990689]; C2CD3 [PMID 22366471, 27156127]; CACNA1E [PMID 22366471, 23197648]; CACNB3 [PMID 22366471, 23197648]; CAD [PMID 16675542, 22366471]; CAPN1 [PMID 22366471, 24440569]; CARM1 [PMID 20360387, 22366471]; CASP3 [PMID 15615701, 19095654, 19347870, 21732360, 22366471, 24954032 and 2 more].
GDF9 changes the state of CASP9 [PMID 22366471, 33484789]; CATSPERE [PMID 22366471, 27156127]; CBX3 [PMID 22366471, 27156127]; CCDC158 [PMID 22366471, 27156127]; CCDC47 [PMID 22366471, 27156127]; CCL2 [PMID 10614622, 22366471]; CCN5 [PMID 22366471, 29389661]; CCND1 [PMID 9705214, 19838210, 22366471]; CCNE1 [PMID 22366471, 23624423]; CCNG2 [PMID 22366471, 22596188]; CD58 [PMID 22366471, 27156127]; CDC14A [PMID 22366471, 27156127]; CDK2 [PMID 9705214, 22366471]; CDK4 [PMID 9705214, 22366471]; CDKN1A [PMID 9705214, 20696891, 22366471, 23684557]; CEBPB [PMID 17395694, 22366471]; CHD9 [PMID 22366471, 29389661]; CHRNA3 [PMID 11711029, 22366471]; CHRNA4 [PMID 11517245, 22366471]; CHRNB2 [PMID 11517245, 22366471]; CHRNB4 [PMID 11711029, 22366471]; CNOT1 [PMID 22366471, 29389661]; COG3 [PMID 22366471, 27156127]; COMT [PMID 22366471, 30684530]; CREBBP [PMID 16417649, 17872375, 19620290, 19698761, 22366471, 24771768 and 5 more].
GDF9 changes the state of CTNNB1 [PMID 22366471, 26990689, 27156127]; CTSD [PMID 2278856, 7498097, 7909315, 8384872, 8385571, 17157789 and 3 more]; CXCL12 [PMID 20549624, 22366471]; CXCL8 [PMID 16517565, 19401270, 22366471]; CYC1 [PMID 22366471, 27156127]; CYP1A1 [PMID 15026081, 15837795, 15964790, 16675542, 22235307, 22366471 and 1 more]; CYP1B1 [PMID 19563207, 22071320, 22366471, 24299737]; CYP2A6 [PMID 17646279, 22366471]; CYP2C9 [PMID 21768169, 22366471]; CYP3A4 [PMID 9047321, 22366471]; DEK [PMID 22366471, 23071688]; DHRS9 [PMID 20404318, 22366471]; DHX30 [PMID 22366471, 29389661]; DNAJA3 [PMID 22366471, 27156127]; DNAJB11 [PMID 22366471, 27156127]; DNMT1 [PMID 20631324, 22366471, 32986415]; DNMT3B [PMID 22366471, 30684530]; DYSF [PMID 22366471, 27156127]; E2F1 [PMID 22366471, 28880708]; EDN1 [PMID 21795739, 22366471]; EFHD2 [PMID 22366471, 27156127]; EFR3A [PMID 22366471, 27156127]; EGFR [PMID 22366471, 31468104]; EIF2S1 [PMID 22366471, 27156127]; ENAH [PMID 22366471, 27156127].
GDF9 changes the state of EP300 [PMID 16489025, 22366471, 23665804, 24771768, 25088689, 25725483 and 4 more]; ESR1 [PMID 8858116, 9048584, 9168004, 9391166, 9439733, 9460653 and 201 more]; ESR2 [PMID 8650195, 9492041, 10619402, 10964929, 11014220, 11258963 and 60 more]; ESRRG [PMID 22366471, 22935422]; EZH2 [PMID 22366471, 25088689]; FAS [PMID 19139166, 22366471]; FHL2 [PMID 15666801, 22366471]; FLNC [PMID 22366471, 27156127]; FLT1 [PMID 19828145, 22366471]; FOS [PMID 17157789, 22366471]; FOXM1 [PMID 20208560, 22366471]; FOXO1 [PMID 21768169, 22366471]; G6PC1 [PMID 21768169, 22366471]; GH1 [PMID 15772906, 22366471]; GIPC1 [PMID 22366471, 27156127]; GLUD1 [PMID 22366471, 27156127]; GNA12 [PMID 22366471, 27156127]; GNAQ [PMID 22366471, 23665804, 27156127, 29389661, 32088792]; GNB3 [PMID 22366471, 27156127]; GNRH1 [PMID 10566683, 22366471]; GPC4 [PMID 22366471, 27156127]; GPER1 [PMID 17088055, 21300668, 22366471, 25616260, 28858478, 29790728]; GPS2 [PMID 19858209, 22366471]; GREB1 [PMID 20068169, 20846786, 22366471, 23019147, 23583297, 24299737 and 2 more]; GSK3B [PMID 22366471, 26990689].
GDF9 changes the state of GSN [PMID 22366471, 29389661]; H1-3 [PMID 22366471, 27156127]; H19 [PMID 17962382, 22366471]; HDAC1 [PMID 16489025, 22366471, 30684530]; HELZ2 [PMID 22366471, 29389661, 32088792]; HNF4A [PMID 21768169, 22366471]; HOXA10 [PMID 15236964, 15890768, 22366471]; HOXB9 [PMID 22366471, 27182052]; HOXC6 [PMID 22366471, 25725483]; HR [PMID 22366471, 29389661]; HSD11B1 [PMID 22366471, 25526675]; HSD17B10 [PMID 22366471, 27156127]; HSD17B2 [PMID 21972996, 22366471]; HSDL2 [PMID 22366471, 25526675]; HSF2 [PMID 17395694, 22366471]; HSPA7 [PMID 22366471, 27156127]; HSPB1 [PMID 11174852, 19698761, 22366471]; HSPB8 [PMID 22071320, 22366471, 31614463]; HSPH1 [PMID 22366471, 31614463]; HTR1A [PMID 21990073, 22366471]; IDH3A [PMID 22366471, 27156127]; IGF1 [PMID 15809018, 17872375, 19920132, 22366471]; IGF1R [PMID 16024245, 19815064, 22366471, 23094148]; IGF2 [PMID 16037384, 22366471]; IGFBP1 [PMID 20085912, 22366471].
GDF9 changes the state of IGFBP2 [PMID 15809018, 22366471]; IGFBP3 [PMID 15809018, 22366471]; IL11 [PMID 20074812, 22366471]; IL12A [PMID 20130130, 22366471]; IL12B [PMID 20130130, 22366471]; IL1B [PMID 16934544, 22366471]; IL1RN [PMID 16934544, 22366471]; IL6 [PMID 12538720, 15528032, 15983630, 17266178, 17532054, 19401270 and 4 more]; ILK [PMID 22366471, 29389661, 32088792]; INF2 [PMID 22366471, 27156127]; INHBA [PMID 17636213, 22366471]; IRS1 [PMID 19435893, 22366471]; ITGB3BP [PMID 22366471, 29389661]; JMJD1C [PMID 22366471, 29389661]; JPT2 [PMID 22366471, 27156127]; JUN [PMID 17088408, 17395694, 22366471]; JUND [PMID 22366471, 23019147]; KARS1 [PMID 22366471, 27156127]; KAT2B [PMID 22366471, 24771768]; KAT5 [PMID 22366471, 29389661, 32088792]; KHDRBS2 [PMID 22366471, 27156127]; KLK3 [PMID 15950459, 22366471]; KLRC1 [PMID 17962382, 22366471]; KLRC3 [PMID 17395694, 22366471]; KMT2B [PMID 22366471, 29389661].
GDF9 changes the state of KMT2C [PMID 22366471, 25088689, 25725483, 27182052]; KMT2D [PMID 22366471, 25088689, 32088792]; KRT19 [PMID 20160136, 22366471]; KRT28 [PMID 22366471, 27156127]; KRT33B [PMID 22366471, 27156127]; L1CAM-AS1 [PMID 22366471, 27156127]; LCN2 [PMID 19698761, 22366471]; LCOR [PMID 22366471, 23665804, 29389661, 32088792]; LHB [PMID 909588, 3299987, 16614383, 17629525, 22366471]; LHX4 [PMID 22366471, 31614463]; LLGL2 [PMID 17962382, 22366471]; LMNB2 [PMID 22366471, 27156127]; LRRFIP1 [PMID 22366471, 27156127]; MAGOH [PMID 22366471, 27156127]; MAP4K3 [PMID 22366471, 23019147]; MBD2 [PMID 20631324, 22366471, 30684530]; MED1 [PMID 15650019, 22366471, 29389661, 32088792]; MED25 [PMID 22366471, 27273787]; MEN1 [PMID 22366471, 29389661]; MGMT [PMID 22366471, 29389661]; MIR34B [PMID 22113133, 22366471]; MMP1 [PMID 17157789, 22366471]; MMP2 [PMID 22366471, 36142876]; MMP3 [PMID 16009159, 22366471]; MMP7 [PMID 16009159, 22366471].
GDF9 changes the state of MMP9 [PMID 20951759, 22366471]; MT-ATP6 [PMID 21034808, 22366471]; MTA1 [PMID 22366471, 29389661]; MYC [PMID 17157789, 19698761, 22366471, 23071688]; MYH10 [PMID 16901965, 22366471]; N4BP3 [PMID 22366471, 27156127]; NCOA1 [PMID 10964929, 15236964, 15650019, 16489025, 16819505, 17135255 and 12 more]; NCOA2 [PMID 10964929, 15084758, 17395694, 17872375, 19838210, 20404318 and 7 more]; NCOA3 [PMID 17157789, 17395694, 17872375, 17910454, 18997820, 19620290 and 10 more]; NCOA6 [PMID 22366471, 23665804, 29389661, 32088792]; NCOR1 [PMID 17157789, 17872375, 19698761, 19858209, 20696891, 22366471 and 3 more]; NCOR2 [PMID 19698761, 22366471]; NDUFS3 [PMID 22366471, 27156127]; NELFB [PMID 22366471, 23665804, 29389661, 32088792]; NEMF [PMID 22366471, 27156127]; NFKB1 [PMID 10614622, 22366471]; NFKBIB [PMID 22366471, 29389661, 32088792]; NKD1 [PMID 17962382, 22366471]; NMNAT1 [PMID 22366471, 24771768]; NOTCH1 [PMID 19838210, 22366471]; NR0B1 [PMID 22366471, 29389661, 32088792]; NR0B2 [PMID 22366471, 29389661, 32088792]; NR1I2 [PMID 15650019, 16054614, 21291553, 22223399, 22366471]; NR1I3 [PMID 21768169, 22366471]; NR3C1 [PMID 22366471, 23183181].
GDF9 changes the state of NRBF2 [PMID 22366471, 29389661]; NRIP1 [PMID 22071320, 22366471, 23383871, 23665804, 29389661, 32088792]; NSD1 [PMID 22366471, 29389661, 32088792]; NTPCR [PMID 22366471, 27156127]; P2RX4 [PMID 22366471, 27156127]; PABPN1 [PMID 22366471, 27156127]; PAK6 [PMID 22366471, 29389661, 32088792]; PAPSS1 [PMID 22366471, 27156127]; PARP1 [PMID 21732360, 21990073, 22366471]; PCK1 [PMID 21768169, 22366471]; PDGFA [PMID 15866426, 22366471]; PDGFB [PMID 15866426, 22366471]; PDK3 [PMID 22366471, 27156127]; PELP1 [PMID 22366471, 23665804, 29389661, 32088792]; PGAM4 [PMID 22366471, 27156127]; PGR [PMID 7414049, 8812239, 22366471, 25752796]; PHB2 [PMID 18997820, 22366471]; PIAS1 [PMID 15666801, 22366471]; PLAT [PMID 3119194, 22366471]; PLEKHG3 [PMID 22366471, 27156127]; PNRC1 [PMID 22366471, 29389661, 32088792]; PNRC2 [PMID 22366471, 23665804]; POLR2A [PMID 22366471, 25725483, 27182052]; POU5F1 [PMID 22132214, 22366471, 27551335]; PPARA [PMID 22366471, 29134746].
GDF9 changes the state of PPARGC1A [PMID 22366471, 29389661, 32088792]; PPARGC1B [PMID 22366471, 29389661]; PPRC1 [PMID 22366471, 23665804, 29389661, 32088792]; PRAME [PMID 22366471, 23665804, 29389661, 32088792]; PRKCE [PMID 22366471, 31614463]; PRL [PMID 3141044, 9112368, 10652244, 12030773, 15811834, 15950373 and 12 more]; PROX1 [PMID 22366471, 29389661, 32088792]; PSME3 [PMID 22366471, 27156127]; PTGS2 [PMID 17872375, 22366471]; PTHLH [PMID 9790998, 22366471]; PTK2 [PMID 9860891, 11335189, 11583108, 11875334, 12387416, 12402979 and 51 more]; PUF60 [PMID 22366471, 27156127]; RABEP1 [PMID 22366471, 27156127]; RB1 [PMID 22366471, 28880708]; RBBP7 [PMID 22366471, 27156127]; RBL2 [PMID 22366471, 29389661]; RCOR1 [PMID 22366471, 24771768]; RELA [PMID 10614622, 22366471, 24771768]; RFFL [PMID 22366471, 27156127]; RORA [PMID 21359227, 22366471]; SCAND1 [PMID 22366471, 32088792]; SEMG1 [PMID 22366471, 27156127]; SERPINB9 [PMID 14617632, 22366471]; SF1 [PMID 22366471, 27156127]; SHBG [PMID 15081833, 15556074, 22366471, 25349334].
GDF9 changes the state of SHC1 [PMID 16024245, 22366471, 23094148]; SIN3A [PMID 19620290, 22366471]; SIRT1 [PMID 22366471, 24771768]; SIRT2 [PMID 22366471, 24771768]; SLC25A1 [PMID 22366471, 27156127]; SLC30A9 [PMID 22366471, 23665804, 29389661]; SMC4 [PMID 22366471, 27156127]; SMPDL3B [PMID 22366471, 27156127]; SMYD1 [PMID 22366471, 27156127]; SNRPF [PMID 22366471, 27156127]; SOCS3 [PMID 16055089, 22366471]; SORBS1 [PMID 22366471, 27156127]; SP1 [PMID 16675542, 17088408, 22366471, 23733894]; SPAG1 [PMID 22366471, 27156127]; SPATA13 [PMID 17962382, 22366471]; SPTB [PMID 22366471, 27156127]; SRA1 [PMID 22366471, 34499926]; SRC [PMID 22366471, 31468104]; SRPRB [PMID 22366471, 27156127]; STUB1 [PMID 16037132, 22366471]; SULT1E1 [PMID 22366471, 23959441]; TFF1 [PMID 8168101, 14617632, 16972788, 17157789, 17872378, 19698761 and 10 more]; TFF2 [PMID 20696891, 22366471]; TGFB1 [PMID 16403803, 22366471]; TGFB1I1 [PMID 22366471, 29389661].
GDF9 changes the state of THEM6 [PMID 22366471, 27156127]; THRAP3 [PMID 22366471, 27156127]; TMEM121B [PMID 17962382, 20404318, 22366471]; TMEM205 [PMID 22366471, 27156127]; TNF [PMID 15866426, 22366471, 32328699]; TOMM70 [PMID 22366471, 27156127]; TP53 [PMID 22113133, 22366471]; TRAF6 [PMID 22366471, 29625166]; TRERF1 [PMID 22366471, 29389661]; TRIM2 [PMID 22366471, 27156127]; TRIM24 [PMID 22366471, 32088792]; TRIP4 [PMID 22366471, 32088792]; TRRAP [PMID 22366471, 23665804, 32088792]; TSC22D3 [PMID 22366471, 23183181]; TSFM [PMID 22366471, 27156127]; TSKU [PMID 22071320, 22366471]; TTF1 [PMID 19698761, 22366471]; TUBB2A [PMID 22366471, 27156127]; TXNRD1 [PMID 22366471, 23665804, 29389661, 32088792]; UBE2I [PMID 15666801, 22366471]; UBE3A [PMID 22366471, 23665804, 29389661]; VDR [PMID 17088408, 22366471]; VEGFA [PMID 17289903, 18252963, 19828145, 22366471, 30851587]; VIM [PMID 22366471, 27156127]; WIPI1 [PMID 22366471, 29389661, 32088792].
GDF9 changes the state of WWC1 [PMID 22366471, 31614463]; XBP1 [PMID 20068169, 22366471, 25721606]; ZNHIT3 [PMID 22366471, 29389661, 32088792].
GDF9 controls production of 17beta-estradiol [PMID 22366471].
GDF9 is affected by (-)-epigallocatechin 3-gallate [PMID 22079256]; CGP 52608 [PMID 28238834]; N(alpha)-methyl-L-tryptophan [PMID 31054353]; acrylamide [PMID 32763439]; aristolochic acid A [PMID 33212167]; diethyl maleate [PMID 33545341]; lipopolysaccharide; methylisothiazolinone [PMID 31629900]; potassium chromate [PMID 22079256]; sodium arsenite [PMID 34032870]; triclosan [PMID 20507366]; valproic acid [PMID 29154799].
GDF9 is in a complex with RORA.